microRNA: hsa-miR-6758-5p
Species: Mus musculus
Database: miRTarBase
Content: experimentally tested microRNA to target interactions; genes are those of the organism named

Weak evidence from HITS-CLIP聽, PMID 24038734 (1):
- Map1b (microtubule-associated protein 1B)
